Reaction: Acetyl-CoA + Dibekacin <-> Coenzyme A + N6'-Acetyldibekacin (SABIO-RK)

Enterococcus faecalis: Acyltransferases (EC 2.3.1), aacA-aphD (P0A0C2). Source: Prodigious substrate specificity of AAC(6')-APH(2''), an aminoglycoside antibiotic resistance determinant in enterococci and staphylococci (PMID 10021417).
  - Dibekacin + Acetyl-CoA => N6'-Acetyldibekacin + Coenzyme A; rate law Substrate inhibition; recombinant; pH 7; concentration(unknown compound) 0.0008 mg/ml, kcat/Km(Dibekacin) 6.2e+05 M^-1 s^-1, kcat 1.5 ± 0.4 s^-1, Ki(Dibekacin) 4.38e-05 ± 2.73e-05 M, Km(Dibekacin) 2.4e-06 ± 1.8e-06 M, concentration(Acetyl-CoA) 0.0001 M